MNXR185589: cis-delta17-3-oxo-C36:1-[acyl-carrier protein] synthase

Reaction: O-[S-(15Z-tetratriacontenoylpantetheine)-4'-phosphoryl]-L-serine(1-) residue (MNXM11080) + Malonyl-acyl-carrierprotein- (MNXM731940) = O-{S-[(17Z)-3-oxohexatriacontenoylpantetheine]-4'-phosphoryl}-L-serine(1-) residue (MNXM11082) + CO2 (MNXM13) + ACP (MNXM740696)
Not balanced or not checked.
Compounds:
- O-[S-(15Z-tetratriacontenoylpantetheine)-4'-phosphoryl]-L-serine(1-) residue (MNXM11080; chebi:87877), C48H89N3O9PS*2, charge -1, SMILES [*]N[C@@H](COP(=O)([O-])OCC(C)(C)[C@@H](O)C(=O)NCCC(=O)NCCSC(=O)CCCCCCCCCCCCC/C=C\CCCCCCCCCCCCCCCCCC)C([*])=O
- Malonyl-acyl-carrierprotein- (MNXM731940; seedM:cpd11492)
- O-{S-[(17Z)-3-oxohexatriacontenoylpantetheine]-4'-phosphoryl}-L-serine(1-) residue (MNXM11082; chebi:87916), C50H91N3O10PS*2, charge -1, SMILES [*]N[C@@H](COP(=O)([O-])OCC(C)(C)[C@@H](O)C(=O)NCCC(=O)NCCSC(=O)CC(=O)CCCCCCCCCCCCC/C=C\CCCCCCCCCCCCCCCCCC)C([*])=O
- CO2 (MNXM13; chebi:16526), CO2, charge 0, SMILES O=C=O
- ACP (MNXM740696; seedM:cpd11493)

The same reaction in each source database:
- ModelSEED rxn44191 (cis-delta17-3-oxo-C36:1-[acyl-carrier protein] synthase): Malonyl-acyl-carrierprotein- + a cis-delta15-C34:1-[acp] = CO2 + ACP + a cis-delta17-3-oxo-C36:1-[acp]
